PRKACB (Homo sapiens): relations recorded in PathBank
These relations were computed from reaction records, so a cited paper may support only one of the underlying steps.

PRKACB catalyses a step that precedes the step catalysed by MTAP; NT5C2; PYGL; TYMP; UPP2.